CAPZA2: pathway-derived functional interactions
Reactome functional interaction network. Organism: Homo sapiens.

- CAPZA2 acts on [activation] AR, FKBP4, HSP90AA1, HSP90AB1, NR3C1, NR3C2, PGR, PTGES3.
- CAPZA2 is acted on by [activation] RAB18, RAB3GAP1, RAB3GAP2, STRC.
- CAPZA2 is functionally linked, without direction, to [same complex, shared input] ACTR10, ACTR1A, ANK1, ANK2, ANK3, ARCN1, BET1, BICD1, CAPZB, CARMIL1, CD55, CD59, CENPE, COPA, COPB1, COPB2, COPE, COPG1, COPG2, COPZ1, COPZ2, DCTN1, DCTN2, DCTN3, DCTN4, DCTN5, DCTN6, DYNC1H1, DYNC1I1, DYNC1I2, DYNC1LI1, DYNC1LI2, DYNLL1, DYNLL2, FOLR1, GALNT1, GALNT2, INS, KDELR1, KIF11, KIF15, KIF18A, KIF22, KIF23, KIF26A, KIF2A, KIF2B, KIF2C, KIF3A, KIF3B, KIF3C, KIF4A, KIF4B, KIF5A, KIFAP3, KLC1, KLC2, RAB1B, RAB6A, RACGAP1, S100B, SPTA1, SPTAN1, SPTB, SPTBN1, SPTBN2, SPTBN4, SPTBN5, TMED10, TMED2, TMED3, TMED7, TMED9, USO1, YKT6.
- CAPZA2 is functionally linked, without direction, to [same complex] CASK, CDH23, CIB2, CLIC5, EPB41L1, EPB41L3, EPS8, EPS8L2, ESPN, ESPNL, EZR, FSCN2, GRXCR1, GRXCR2, LHFPL5, MSN, MYH9, MYO15A, MYO1C, MYO3A, MYO3B, MYO7A, PAFAH1B1, PCDH15, PJVK, PLS1, RDX, RIPOR2, TMC1, TMC2, TMIE, TPRN, TRIOBP, TWF1, TWF2, USH1C, USH1G, WHRN, XIRP2.
- CAPZA2 is functionally linked, without direction, to [shared input] ACTR1B, CAPZA1, CAPZA3, COG1, COG2, COG3, COG4, COG5, COG6, COG7, COG8, GOLGA2, GOLGB1, GORASP1, HLA-DPA1, HLA-DPB1, HLA-DQA1, HLA-DQA2, HLA-DQB1, HLA-DQB2, HLA-DRA, HLA-DRB1, HLA-DRB3, HLA-DRB4, HLA-DRB5, OSBPL1A, RAB7A, RILP, TMEM115.